Reaction: L-glycol:NADP+ oxidoreductase
KEGG reaction R03585

[Equation]
L-Glycol + NADP+ <=> 2-Hydroxycarbonyl compound + NADPH + H+

[Compounds]
NADPH (C00005, C21H30N7O17P3)
NADP+ (C00006, C21H29N7O17P3)
H+ (C00080, H)
L-Glycol (C01506, C2H5O2R)
2-Hydroxycarbonyl compound (C03667, C2H3O2R)

[Substrate-product pairs]
NADPH / NADP+ (RC00001)
L-Glycol / 2-Hydroxycarbonyl compound (RC00103)

[Enzymes]
L-glycol dehydrogenase (EC 1.1.1.185)

[Comment]
NAD+ (see R03584)

[Cross-references]
RHEA: 10327
